Organism: Homo sapiens
Source: CollecTRI2
Regulator class: candidate transcription cofactor
Content: signed links from curated resources and from text mining of abstracts (ExTRI2); counts in brackets are statements of an increase or a decrease

Activated targets (5):
- ATF7 (activating transcription factor 7): ExTRI2; PMID 15735663
- CCNA2 (cyclin A2): ExTRI2; PMID 10409744
- CCNB1 (cyclin B1): ExTRI2; PMID 10409744
- ESR1 (estrogen receptor 1): ExTRI2 (3 up, 0 down); PMID 2805068, 8152428
- FOS (Fos proto-oncogene, AP-1 transcription factor subunit): ExTRI2; PMID 2119495

Repressed targets (1):
- IGFBP1 (insulin like growth factor binding protein 1): ExTRI2; PMID 9178756

Regulator: TAF2 (TATA-box binding protein associated factor 2)
